Pathway: gluconeogenesis
Organism: Burkholderia orbicola (strain MC0-3)

Class: Carbohydrate biosynthesis

Member: Fructose-1,6-bisphosphatase class 1, gene fbp (Bcenmc03_0973), UniProt B1JXN8, EC 3.1.3.11
  beta-D-fructose 1,6-bisphosphate + H2O = beta-D-fructose 6-phosphate + phosphate [RHEA:11064]
  Cofactors: Mg(2+)
  Location: Cytoplasm
  Evidence for the pathway: by sequence model
Member: Glucose-6-phosphate isomerase, gene pgi (Bcenmc03_1940), UniProt B1JTU4, EC 5.3.1.9
  alpha-D-glucose 6-phosphate = beta-D-fructose 6-phosphate [RHEA:11816]
  Location: Cytoplasm
  Function: Catalyzes the reversible isomerization of glucose-6-phosphate to fructose-6-phosphate.
  Evidence for the pathway: by sequence model
